1-Deoxynojirimycin
Homo sapiens, Comparative Toxicogenomics Database, MeSH D017485

Effects on cell and tissue processes:
- [sodium arsenite affects heterocycle metabolic process] which results in increased abundance of 1-Deoxynojirimycin, in Hep G2 Cells (PMID 38734222)
- 1-Deoxynojirimycin inhibits the reaction [Streptozocin results in increased lipid oxidation], in Liver, Cell Line, Transformed (PMID 25446853)
- 1-Deoxynojirimycin inhibits the reaction [Streptozocin results in increased positive regulation of cell death], in Liver, Cell Line, Transformed (PMID 25446853)
- 1-Deoxynojirimycin results in decreased positive regulation of cell death, in Liver, Cell Line, Transformed (PMID 25446853)
